CPA5 (Homo sapiens): relations recorded in Comparative Toxicogenomics Database

CPA5 is affected by Aflatoxin B2 alpha [PMID 30157460]; N-Nitrosopyrrolidine [PMID 32234424]; O-methyleugenol [PMID 32234424]; Resveratrol [PMID 23557933]; S-(1,2-dichlorovinyl)-L-cysteine [PMID 35811015]; benzo[a]pyrene [PMID 27901495]; sodium arsenite [PMID 29301061, 34032870]; testosterone [PMID 33359661]; valproic acid [PMID 29154799].